Pathway figure: Integrated transcriptome, small RNA and degradome sequencing approaches proffer insights into chlorogenic acid biosynthesis in leafy sweet potato
Paper: Integrated transcriptome, small RNA and degradome sequencing approaches proffer insights into chlorogenic acid biosynthesis in leafy sweet potato. Yi Liu, et al. PLoS One. 2021;16(1):e0245266. PMC7822329, Fig 6
Text mining of the figure suggests these Homo sapiens genes: SDHB

Caption: Upregulated Genes were shown in red, downregulated genes in green and non-DEGs in black.
